Fas ligand pathway and stress induction of heat shock proteins
Organism: Homo sapiens. WikiPathways WP314.
Classified as: FasL mediated signaling pathway; stress response pathway

This pathway describes the Fas induced apoptosis and interplay with Hsp27 in response to stress.

More info: BioCarta.

Proteins on this pathway have targeted assays available via the CPTAC Assay Portal

Interactions (the order is not curated; it follows the arrows of the diagram):
1. FASLG is linked to (FADD, CASP10, DAXX, FAF1, FAS)
2. Stress -> ROS (dashed line)
3. CYCS -> (APAF1, CASP9)
4. (APAF1, CASP9) -> CASP3
5. CASP3 is linked to CASP3
6. CASP3 -> Proteasome
7. CASP3 -> [Apoptosis]
8. CASP3 -> CASP6
9. CASP3 -> PAK1
10. CASP3 -> PARP1 + RB1 + SPTAN1 + PRKDC + DFFA + ARHGDIB
11. CASP6 -> (LMNB1, LMNB2, LMNA)
12. Proteasome -> NFK-B Pathway
13. NFK-B Pathway -> Cell Survival
14. (IL1A, TNF) -> MAPKAPK2 (promoted by Stress; dashed line)
15. DAXX -> MAP2K4
16. MAP2K4 -> MAPK8 (also taking part, side not shown in the drawing: Phosphate)
17. MAPK8 -> JUN (also taking part, side not shown in the drawing: Phosphate)
18. DAXX -> (FADD, CASP10, DAXX, FAF1, FAS) (inhibited by HSPB1)
19. FAF1 -> (FADD, CASP10, DAXX, FAF1, FAS) (inhibited by FAP1 (NFX1))
20. CASP8 -> CASP8 (inhibited by FAP1 (NFX1), CFLAR)
21. CASP8 -> CASP3
22. CASP8 -> CASP7
23. CASP7 -> MAP3K1
24. MAP3K1 -> MAP2K4 (also taking part, side not shown in the drawing: Phosphate)
25. CASP10 -> CASP7
26. Glutathione -| ROS (promoted by HSPB1)
27. CFLAR -| FADD
28. HSPB1 -> HSPB1 (with MAPKAPK2, MAPKAPK3)
29. Ceramide -> MAP3K7
30. MAP3K7 -> MAP2K4 (also taking part, side not shown in the drawing: Phosphate)
31. MIR34C -> CYCS (PMID 18803879)
32. HSPB1 -> HSPB1
33. HSPB1 -> HSPB1 + Phosphate
34. HSPB1 -> Proteasome
35. (PAK1, PAK2) -> MAP3K1 (also taking part, side not shown in the drawing: Phosphate)
36. DFFB -> DFFB
37. DFFB -> DNA presentation
38. DNA presentation -> [Apoptosis]
39. APAF1 -> APAF1

Genes and proteins (43): SPTAN1, IL1A, FAF1, CASP7, HSPB1, RIPK2, DFFB, PAK1, APAF1, DAXX, MAPKAPK2, CASP8, PARP1, DFFA, ARHGDIB, CYCS, FASLG, FADD, CASP10, RB1, ACTA1, MAPK8, JUN, MAPKAPK3, MAP2K4, CASP6, PAK2, MAP3K7, LMNB1, LMNB2, CASP9, CFLAR, MIR34C, BCL2, MAP3K1, CASP3, TNF, PRKDC, LMNA, NFX1, FAS, ACTB, ACTG1

Metabolites: Phosphate, Glutathione, Ceramide

Linked pathways: Apoptosis
Diagram labels: FAS pathway; Stress induction of HSP regulation; Extracellular; Mitochondria Pathway; 3x-P; Necrosis; Apoptosome; Cytoplasm; Nucleus
Notes on components:
- SPTAN1: Interim Symbol: Spna1 predicted and Name: spectrin alpha 1 (predicted)
- RIPK2: receptor (TNFRSF)-interacting serine-threonine kinase 2
- ARHGDIB: Interim Symbol: Arhgdib predicted and Name: Rho, GDP dissociation inhibitor (GDI) beta (predicted)
References:
- Creagh EM et al. (2000) Heat shock proteins--modulators of apoptosis in tumour cells. Leukemia. PMID 10914538
- Ji Q et al. (2008) Restoration of tumor suppressor miR-34 inhibits human p53-mutant gastric cancer tumorspheres. BMC Cancer. PMID 18803879